STAC3: innate immunity interactions
Curated in InnateDB. Organism: Homo sapiens.

- STAC3 physically associates with STAC3 (physical association). pull down, T cell, embryonic kidney cell line, PMID 16189514; affinity chromatography technology, PMID 16189514